Pathway figure: Pathway of purine metabolism by EHP in the early stages of infection
Paper: Dynamic Interplay of Metabolic and Transcriptional Responses in Shrimp during Early and Late Infection Stages of Enterocytozoon hepatopenaei (EHP). Leiting Zhang, et al. Int J Mol Sci. 2023 Dec;24(23). PMC10706788, F10
Candidate Homo sapiens genes, from OCR of the figure and alias matching: APP, OTP, ADM, HAMP

Caption: Schematic representation of the pathway of purine metabolism by EHP in the early stages of infection. Red boxes represent up-regulated DEGs, green boxes represent down-regulated DEGs, metabolites in yellow boxes are up-regulated SDMs, and metabolites in blue boxes are down-regulated SDMs
